Excitatory Amino Acid Agents
Mammalia, Comparative Toxicogenomics Database, MeSH D018683

Interactions in context:
- Mercuric Chloride inhibits the reaction [SLC1A2 protein results in increased uptake of Excitatory Amino Acid Agents] (PMID 16632895)
- SLC1A2 protein results in increased uptake of Excitatory Amino Acid Agents (PMID 16632895)
- Mercuric Chloride inhibits the reaction [SLC1A3 protein results in increased uptake of Excitatory Amino Acid Agents] (PMID 16632895)
- SLC1A3 protein results in increased uptake of Excitatory Amino Acid Agents (PMID 16632895)
